(R)-2-(4-chloro-2-methylphenoxy)propanoate,2-oxoglutarate:oxygen oxidoreductase (pyruvate-forming)
KEGG reaction R10539

[Equation]
Mecoprop-P + 2-Oxoglutarate + Oxygen <=> 4-Chloro-2-methylphenol + Pyruvate + Succinate + CO2

[Compounds]
Oxygen (C00007, O2)
CO2 (C00011, CO2)
Pyruvate (C00022, C3H4O3)
2-Oxoglutarate (C00026, C5H6O5)
Succinate (C00042, C4H6O4)
4-Chloro-2-methylphenol (C03359, C7H7ClO)
Mecoprop-P (C18608, C10H11ClO3)

[Substrate-product pairs]
4-Chloro-2-methylphenol / Mecoprop-P (RC03192)
Pyruvate / Mecoprop-P (RC03193)

[Enzymes]
(R)-dichlorprop dioxygenase (2-oxoglutarate) (EC 1.14.11.44)

[Cross-references]
RHEA: 37818
